Organism: Homo sapiens

Complexes listed under this subunit:
1. [this subunit] x12 [PDB; PDB:4gaw]

Subunit: GZMH